EC 2.7.11.15: [beta-adrenergic-receptor] kinase

Reaction catalysed:
- [beta-adrenergic receptor] + ATP = [beta-adrenergic receptor]-phosphate + ADP + H(+)
Other names: ADRBK1; adrenergic receptor kinase; BARK1; beta2ARK; beta-adrenergic-receptor kinase; beta-adrenergic-receptor kinase (phosphorylating); beta-adrenergic receptor-specific kinase; beta-adrenoceptor kinase; beta-ARK; beta-AR kinase; beta-receptor kinase
Comments:
- Acts on the agonist-occupied form of the receptor; also phosphorylates rhodopsin, but more slowly.
- Does not act on casein or histones.
- Inhibited by Zn(2+) and digitonin but is unaffected by cyclic-AMP (cf. EC 2.7.11.14 and EC 2.7.11.16).
- Formerly EC 2.7.1.126.
Class: Transferases (EC 2.-.-.-) > Transferring phosphorus-containing groups (EC 2.7.-.-) > Protein-serine/threonine kinases (EC 2.7.11.-)
Rhea reactions: [beta-adrenergic receptor] + ATP = [beta-adrenergic receptor]-phosphate + ADP + H(+) (RHEA:19429)

Swiss-Prot proteins (10 in 6 organisms):
- Bos taurus (Bovine): GRK2 (P21146), GRK3 (P26818)
- Didelphis virginiana (North American opossum) (Didelphis marsupialis virginiana): GRK2 (O97627)
- Homo sapiens (Human): GRK2 (P25098), GRK3 (P35626)
- Mesocricetus auratus (Golden hamster): GRK2 (Q64682)
- Mus musculus (Mouse): Grk2 (Q99MK8), Grk3 (Q3UYH7)
- Rattus norvegicus (Rat): Grk2 (P26817), Grk3 (P26819)
